MNXR153357: 3-dehydroquinate synthase

Reaction: 3,7-dideoxy-D-threo-hepto-2,6-diulosonate = 3-dehydroquinate
Not balanced or not checked.

The same reaction in each source database:
- BiGG DHQS2: 3-Dehydroquinate = 3,7-dideoxy-D-threo-hepto-2,6-diulosonate
- ModelSEED rxn10492 (3-dehydroquinate synthase; DHQS2): 3,7-dideoxy-D-threo-hepto-2,6-diulosonate = 5-Dehydroquinate
